Disease: Autosomal recessive intellectual developmental disorder
KEGG disease H00768
Also called: Autosomal recessive mental retardation
Category: Mental and behavioural disorder

Intellectual developmental disorder, formerly known as Mental retardation (MR), is a neurodevelopmental disorder characterized by low intelligence quotient (IQ) and deficits in adaptive behaviors. To date, several causative genes have been identified. These genes have a variety of functions and participate in multiple biochemical pathways. In addition, there are several known disease loci for which genes have not yet been identified.

[Genes]
- (MRT1) PRSS12 (serine protease 12)
- (MRT2) CRBN (cereblon)
- (MRT3) CC2D1A (coiled-coil and C2 domain containing 1A)
- (MRT5) NSUN2 (NOP2/Sun RNA methyltransferase 2)
- (MRT6) GRIK2 (glutamate ionotropic receptor kainate type subunit 2)
- (MRT7) TUSC3 (tumor suppressor candidate 3)
- (MRT12) ST3GAL3 (ST3 beta-galactoside alpha-2,3-sialyltransferase 3)
- (MRT13) TRAPPC9 (trafficking protein particle complex subunit 9)
- (MRT14) TECR (trans-2,3-enoyl-CoA reductase)
- (MRT15) MAN1B1 (mannosidase alpha class 1B member 1)
- (MRT18) MED23 (mediator complex subunit 23)
- (MRT27) LINS1 (lines homolog 1)
- (MRT34) CRADD (CARD and death domain containing adaptor protein)
- (MRT36) ADAT3 (adenosine deaminase tRNA specific 3)
- (MRT37) ANK3 (ankyrin 3)
- (MRT38) HERC2 (HECT and RLD domain containing E3 ubiquitin protein ligase 2)
- (MRT39) TTI2 (TELO2 interacting protein 2)
- (MRT40) TAF2 (TATA-box binding protein associated factor 2)
- (MRT41) KPTN (kaptin, actin binding protein)
- (MRT42) PGAP1 (post-GPI attachment to proteins inositol deacylase 1)
- (MRT43) WASHC4 (WASH complex subunit 4)
- (MRT44) METTL23 (methyltransferase 23, arginine)
- (MRT45) FBXO31 (F-box protein 31)
- (MRT46) NDST1 (N-deacetylase and N-sulfotransferase 1)
- (MRT47) FMN2 (formin 2)
- (MRT48) SLC6A17 (solute carrier family 6 member 17)
- (MRT49) GPT2 (glutamic--pyruvic transaminase 2)
- (MRT50) EDC3 (enhancer of mRNA decapping 3)
- (MRT51) HNMT (histamine N-methyltransferase)
- (MRT52) LMAN2L (lectin, mannose binding 2 like)
- (MRT53) PIGG (phosphatidylinositol glycan anchor biosynthesis class G (EMM blood group))
- (MRT54) TNIK (TRAF2 and NCK interacting kinase)
- (MRT55) PUS3 (pseudouridine synthase 3)
- (MRT56) ZC3H14 (zinc finger CCCH-type containing 14)
- (MRT57) MBOAT7 (membrane bound acylglycerophosphatidylinositol O-acyltransferase MBOAT7)
- (MRT58) ELP2 (elongator acetyltransferase complex subunit 2)
- (MRT59) IMPA1 (inositol monophosphatase 1)
- (MRT60) TAF13 (TATA-box binding protein associated factor 13)
- (MRT61) RUSC2 (RUN and SH3 domain containing 2)
- (MRT62) PIGC (phosphatidylinositol glycan anchor biosynthesis class C)
- (MRT63) CAMK2A (calcium/calmodulin dependent protein kinase II alpha)
- (MRT64) LINGO1 (leucine rich repeat and Ig domain containing 1)
- (MRT65) KDM5B (lysine demethylase 5B)
- (MRT66) C12orf4 (FERRY endosomal RAB5 effector complex subunit 3)
- (MRT67) EIF3F (eukaryotic translation initiation factor 3 subunit F)
- (MRT68) TRMT1 (tRNA methyltransferase 1)
- (MRT69) ZBTB11 (zinc finger and BTB domain containing 11)
- (MRT70) RSRC1 (arginine and serine rich coiled-coil 1)
- (MRT71) ALKBH8 (alkB homolog 8, tRNA methyltransferase)
- (MRT72) METTL5 (methyltransferase 5, N6-adenosine)
- (MRT73) NAA20 (N-alpha-acetyltransferase 20, NatB catalytic subunit)
- (MRT74) APC2 (APC regulator of Wnt signaling pathway 2)
- (MRT75) PIDD1 (p53-induced death domain protein 1)
- (MRT76) GRIA1 (glutamate ionotropic receptor AMPA type subunit 1)
- (MRT77) CEP104 (centrosomal protein 104)
- (MRT78) WDR11 (WD repeat domain 11)
- (MRT79) TPR (translocated promoter region, nuclear basket protein)
- (MRT80) CASP2 (caspase 2)
- (MRT81) ASCC3 (activating signal cointegrator 1 complex subunit 3)
- (MRT82) NSUN6 (NOP2/Sun RNA methyltransferase 6)
- (MRT83) KICS2 (KICSTOR subunit 2)

[Pathways]
- Glycosaminoglycan biosynthesis - heparan sulfate / heparin (hsa00534)
- Glycosylphosphatidylinositol (GPI)-anchor biosynthesis (hsa00563)
- N-Glycan biosynthesis (hsa00510)
- Calcium signaling pathway (hsa04020)
- Glutamatergic synapse (hsa04724)
- Neuroactive ligand signaling (hsa04082)
- IGSF CAM signaling (hsa04517)

[Networks]
- Glycosaminoglycan biosynthesis (nt06029)
- Double-strand break repair (nt06506)
- Calcium signaling (nt06528)
- Cytoskeleton in neurons (nt06541)
- Neuroactive ligand signaling (nt06544)
- IgSF CAM signaling (nt06546)

[Classification]
- Human diseases in ICD-11 classification > 06 Mental, behavioural or neurodevelopmental disorders > Neurodevelopmental disorders > 6A00  Disorders of intellectual development
- Pathway-based classification of diseases > Glycan/glycoprotein metabolism > nt06029  Glycosaminoglycan biosynthesis
- Pathway-based classification of diseases > Replication, repair and transcription > nt06506  Double-strand break repair
- Pathway-based classification of diseases > Signal transduction > nt06528  Calcium signaling
- Pathway-based classification of diseases > Signal transduction > nt06544  Neuroactive ligand signaling
- Pathway-based classification of diseases > Cellular processes > nt06546  IgSF CAM signaling
- Pathway-based classification of diseases > Cellular processes > nt06541  Cytoskeleton in neurons

[Cross-references]
- ICD-11: 6A00
- MeSH: D008607
- OMIM: 249500 607417 608443 611091 611092 611093 611090 613192 614020 614202 614249 614340 614499 615286 615493 615516 615541 615599 615637 615802 615817 615942 615979 616116 616193 616269 616281 616460 616739 616887 616917 617028 617051 617125 617188 617270 617323 617432 617773 617816 618095 618103 618109 618221 618295 618302 618383 618402 618504 618665 619717 617169 619827 619931 619988 620237 620393 620653 620700 620779 621100

[References]
- Kuss AW et al. Autosomal recessive mental retardation: homozygosity mapping identifies 27 single linkage intervals, at least 14 novel loci and several mutation hotspots. Hum Genet 129:141-8 (2011) doi:10.1007/s00439-010-0907-3
- Mitsui S et al. A mental retardation gene, motopsin/neurotrypsin/prss12, modulates hippocampal function and social interaction. Eur J Neurosci 30:2368-78 (2009) PMID:20092579 [MRT1]
- Xin W et al. Primary function analysis of human mental retardation related gene CRBN. Mol Biol Rep 35:251-6 (2008) PMID:17380424 [MRT2]
- Rogaeva A and Albert PR. The mental retardation gene CC2D1A/Freud-1 encodes a long isoform that binds conserved DNA elements to repress gene transcription. Eur J Neurosci 26:965-74 (2007) PMID:17714190 [MRT3]
- Abbasi-Moheb L et al. Mutations in NSUN2 cause autosomal-recessive intellectual disability. Am J Hum Genet 90:847-55 (2012) PMID:22541559 [MRT5]
- Motazacker MM et al. A defect in the ionotropic glutamate receptor 6 gene (GRIK2) is associated with autosomal recessive mental retardation. Am J Hum Genet 81:792-8 (2007) PMID:17847003 [MRT6]
- Garshasbi M et al. A defect in the TUSC3 gene is associated with autosomal recessive mental retardation. Am J Hum Genet 82:1158-64 (2008) PMID:18452889 [MRT7]
- Hu H et al. ST3GAL3 mutations impair the development of higher cognitive functions. Am J Hum Genet 89:407-14 (2011) PMID:21907012 [MRT12]
- Mir A et al. Identification of mutations in TRAPPC9, which encodes the NIK- and IKK-beta-binding protein, in nonsyndromic autosomal-recessive mental retardation. Am J Hum Genet 85:909-15 (2009) PMID:20004765 [MRT13]
- Caliskan M et al. Exome sequencing reveals a novel mutation for autosomal recessive non-syndromic mental retardation in the TECR gene on chromosome 19p13. Hum Mol Genet 20:1285-9 (2011) PMID:21212097 [MRT14]
- Rafiq MA et al. Mutations in the alpha 1,2-mannosidase gene, MAN1B1, cause autosomal-recessive intellectual disability. Am J Hum Genet 89:176-82 (2011) PMID:21763484 [MRT15]
- Hashimoto S et al. MED23 mutation links intellectual disability to dysregulation of immediate early gene expression. Science 333:1161-3 (2011) PMID:21868677 [MRT18]
- Najmabadi H et al. Deep sequencing reveals 50 novel genes for recessive cognitive disorders. Nature 478:57-63 (2011) PMID:21937992 [MRT27 MRT39 MRT40 MRT58 MRT68]
- Puffenberger EG et al. Genetic mapping and exome sequencing identify variants associated with five novel diseases. PLoS One 7:e28936 (2012) PMID:22279524 [MRT34]
- Alazami AM et al. Mutation in ADAT3, encoding adenosine deaminase acting on transfer RNA, causes intellectual disability and strabismus. J Med Genet 50:425-30 (2013) PMID:23620220 [MRT36]
- Iqbal Z et al. Homozygous and heterozygous disruptions of ANK3: at the crossroads of neurodevelopmental and psychiatric disorders. Hum Mol Genet 22:1960-70 (2013) PMID:23390136 [MRT37]
- Harlalka GV et al. Mutation of HERC2 causes developmental delay with Angelman-like features. J Med Genet 50:65-73 (2013) PMID:23243086 [MRT38]
- Baple EL et al. Mutations in KPTN cause macrocephaly, neurodevelopmental delay, and seizures. Am J Hum Genet 94:87-94 (2014) PMID:24239382 [MRT41]
- Murakami Y et al. Null mutation in PGAP1 impairing Gpi-anchor maturation in patients with intellectual disability and encephalopathy. PLoS Genet 10:e1004320 (2014) PMID:24784135 [MRT42]
- Ropers F et al. Identification of a novel candidate gene for non-syndromic autosomal recessive intellectual disability: the WASH complex member SWIP. Hum Mol Genet 20:2585-90 (2011) PMID:21498477 [MRT43]
- Bernkopf M et al. Disruption of the methyltransferase-like 23 gene METTL23 causes mild autosomal recessive intellectual disability. Hum Mol Genet 23:4015-23 (2014) PMID:24626631 [MRT44]
- Mir A et al. Truncation of the E3 ubiquitin ligase component FBXO31 causes non-syndromic autosomal recessive intellectual disability in a Pakistani family. Hum Genet 133:975-84 (2014) PMID:24623383 [MRT45]
- Reuter MS et al. NDST1 missense mutations in autosomal recessive intellectual disability. Am J Med Genet A 164A:2753-63 (2014) PMID:25125150 [MRT46]
- Law R et al. Biallelic truncating mutations in FMN2, encoding the actin-regulatory protein Formin 2, cause nonsyndromic autosomal-recessive intellectual disability. Am J Hum Genet 95:721-8 (2014) PMID:25480035 [MRT47]
- Iqbal Z et al. Homozygous SLC6A17 mutations cause autosomal-recessive intellectual disability with progressive tremor, speech impairment, and behavioral problems. Am J Hum Genet 96:386-96 (2015) PMID:25704603 [MRT48]
- Ouyang Q et al. Mutations in mitochondrial enzyme GPT2 cause metabolic dysfunction and neurological disease with developmental and progressive features. Proc Natl Acad Sci U S A 113:E5598-607 (2016) PMID:27601654 [MRT49]
- Ahmed I et al. Mutations in DCPS and EDC3 in autosomal recessive intellectual disability indicate a crucial role for mRNA decapping in neurodevelopment. Hum Mol Genet 24:3172-80 (2015) PMID:25701870 [MRT50]
- Heidari A et al. Mutations in the histamine N-methyltransferase gene, HNMT, are associated with nonsyndromic autosomal recessive intellectual disability. Hum Mol Genet 24:5697-710 (2015) PMID:26206890 [MRT51]
- Rafiullah R et al. Homozygous missense mutation in the LMAN2L gene segregates with intellectual disability in a large consanguineous Pakistani family. J Med Genet 53:138-44 (2016) PMID:26566883 [MRT52]
- Makrythanasis P et al. Pathogenic Variants in PIGG Cause Intellectual Disability with Seizures and Hypotonia. Am J Hum Genet 98:615-26 (2016) PMID:26996948 [MRT53]
- Anazi S et al. A null mutation in TNIK defines a novel locus for intellectual disability. Hum Genet 135:773-8 (2016) PMID:27106596 [MRT54]
- Shaheen R et al. A homozygous truncating mutation in PUS3 expands the role of tRNA modification in normal cognition. Hum Genet 135:707-13 (2016) PMID:27055666 [MRT55]
- Pak C et al. Mutation of the conserved polyadenosine RNA binding protein, ZC3H14/dNab2, impairs neural function in Drosophila and humans. Proc Natl Acad Sci U S A 108:12390-5 (2011) PMID:21734151 [MRT56]
- Johansen A et al. Mutations in MBOAT7, Encoding Lysophosphatidylinositol Acyltransferase I, Lead to Intellectual Disability Accompanied by Epilepsy and Autistic Features. Am J Hum Genet 99:912-916 (2016) PMID:27616480 [MRT57]
- Figueiredo T et al. A homozygous loss-of-function mutation in inositol monophosphatase 1 (IMPA1) causes severe intellectual disability. Mol Psychiatry 21:1125-9 (2016) PMID:26416544 [MRT59]
- Tawamie H et al. Hypomorphic Pathogenic Variants in TAF13 Are Associated with Autosomal-Recessive Intellectual Disability and Microcephaly. Am J Hum Genet 100:555-561 (2017) PMID:28257693 [MRT60]
- Alwadei AH et al. Loss-of-function mutation in RUSC2 causes intellectual disability and secondary microcephaly. Dev Med Child Neurol 58:1317-1322 (2016) PMID:27612186 [MRT61]
- Edvardson S et al. Mutations in the phosphatidylinositol glycan C (PIGC) gene are associated with epilepsy and intellectual disability. J Med Genet 54:196-201 (2017) PMID:27694521 [MRT62]
- Chia PH et al. A homozygous loss-of-function CAMK2A mutation causes growth delay, frequent seizures and severe intellectual disability. Elife 7:e32451 (2018) PMID:29784083 [MRT63]
- Ansar M et al. Biallelic variants in LINGO1 are associated with autosomal recessive intellectual disability, microcephaly, speech and motor delay. Genet Med 20:778-784 (2018) PMID:28837161 [MRT64]
- Faundes V et al. Histone Lysine Methylases and Demethylases in the Landscape of Human Developmental Disorders. Am J Hum Genet 102:175-187 (2018) PMID:29276005 [MRT65]
- Philips AK et al. Identification of C12orf4 as a gene for autosomal recessive intellectual disability. Clin Genet 91:100-105 (2017) PMID:27311568 [MRT66]
- Martin HC et al. Quantifying the contribution of recessive coding variation to developmental disorders. Science 362:1161-1164 (2018) PMID:30409806 [MRT67]
- Fattahi Z et al. Biallelic missense variants in ZBTB11 can cause intellectual disability in humans. Hum Mol Genet 27:3177-3188 (2018) PMID:29893856 [MRT69]
- Maddirevula S et al. GWAS signals revisited using human knockouts. Genet Med 20:64-68 (2018) PMID:28640246 [MRT70]
- Monies D et al. Recessive Truncating Mutations in ALKBH8 Cause Intellectual Disability and Severe Impairment of Wobble Uridine Modification. Am J Hum Genet 104:1202-1209 (2019) PMID:31079898 [MRT71]
- Richard EM et al. Bi-allelic Variants in METTL5 Cause Autosomal-Recessive Intellectual Disability and Microcephaly. Am J Hum Genet 105:869-878 (2019) PMID:31564433 [MRT72]
- Morrison J et al. Missense NAA20 variants impairing the NatB protein N-terminal acetyltransferase cause autosomal recessive developmental delay, intellectual disability, and microcephaly. Genet Med 23:2213-2218 (2021) PMID:34230638 [MRT73]
- Almuriekhi M et al. Loss-of-Function Mutation in APC2 Causes Sotos Syndrome Features. Cell Rep 10:1585-1598 (2015) PMID:25753423 [MRT74]
- Harripaul R et al. Mapping autosomal recessive intellectual disability: combined microarray and exome sequencing identifies 26 novel candidate genes in 192 consanguineous  families. Mol Psychiatry 23:973-984 (2018) PMID:28397838 [MRT75]
- Ismail V et al. Identification and functional evaluation of GRIA1 missense and truncation variants in individuals with ID: An emerging neurodevelopmental syndrome. Am J Hum Genet 109:1217-1241 (2022) PMID:35675825 [MRT76]
- Khoshbakht S et al. CEP104 and CEP290; Genes with Ciliary Functions Cause Intellectual Disability in Multiple Families. Arch Iran Med 24:364-373 (2021) PMID:34196201 [MRT77]
- Haag N et al. Biallelic loss-of-function variants in WDR11 are associated with microcephaly and intellectual disability. Eur J Hum Genet 29:1663-1668 (2021) PMID:34413497 [MRT78]
- Van Bergen NJ et al. Pathogenic variants in nucleoporin TPR (translocated promoter region, nuclear basket protein) cause severe intellectual disability in humans. Hum Mol Genet 31:362-375 (2022) PMID:34494102 [MRT79]
- Uctepe E et al. Bi-allelic truncating variants in CASP2 underlie a neurodevelopmental disorder with lissencephaly. Eur J Hum Genet 32:52-60 (2024) PMID:37880421 [MRT80]
- Nair D et al. Discovery of a neuromuscular syndrome caused by biallelic variants in ASCC3. HGG Adv 2:100024 (2021) PMID:35047834 [MRT81]
- Mattioli F et al. Biallelic variants in NSUN6 cause an autosomal recessive neurodevelopmental disorder. Genet Med 25:100900 (2023) PMID:37226891 [MRT82]
- Buchert R et al. Bi-allelic KICS2 mutations impair KICSTOR complex-mediated mTORC1 regulation, causing intellectual disability and epilepsy. Am J Hum Genet 112:374-393 (2025) PMID:39824192 [MRT83]
